EC 1.3.1.21: 7-dehydrocholesterol reductase

Reaction catalysed:
- cholesterol + NADP(+) = 7-dehydrocholesterol + NADPH + H(+)
Other names: 7-dehydrocholesterol dehydrogenase/cholesterol oxidase; 7-DHC reductase; Delta(7)-sterol reductase; sterol Delta(7)-reductase
Comments:
- The enzyme is part of the cholesterol biosynthesis pathway.
Class: Oxidoreductases (EC 1.-.-.-) > Acting on the CH-CH group of donors (EC 1.3.-.-) > With NAD(+) or NADP(+) as acceptor (EC 1.3.1.-)
Rhea reactions: cholesterol + NADP(+) = 7-dehydrocholesterol + NADPH + H(+) (RHEA:23984)
Pathways recorded on its proteins:
- Steroid biosynthesis; cholesterol biosynthesis (8)
- Lipid metabolism; steroid biosynthesis (1)

Swiss-Prot proteins (9 in 9 organisms):
- Acanthamoeba polyphaga mimivirus (APMV): DHCR7 (Q5UQI4)
- Arabidopsis thaliana (Mouse-ear cress): DWF5 (Q9LDU6)
- Bos taurus (Bovine): DHCR7 (Q5E9J5)
- Danio rerio (Zebrafish) (Brachydanio rerio): dhcr7 (Q7SXF1)
- Homo sapiens (Human): DHCR7 (Q9UBM7)
- Mus musculus (Mouse): Dhcr7 (O88455)
- Rattus norvegicus (Rat): Dhcr7 (Q9Z2Z8)
- Xenopus laevis (African clawed frog): dhcr7 (Q7ZXH1)
- Xenopus tropicalis (Western clawed frog) (Silurana tropicalis): dhcr7 (Q6P4M0)
